plant sterol biosynthesis II

Organism: Arabidopsis thaliana
Source: AraCyc 15.0

Identifier: PWY-6663
Synonyms: cholesterol biosynthesis IV (plants)
Pathway class: Sterol Biosynthesis; Triterpenoid Biosynthesis
Sub-pathways: epoxysqualene biosynthesis
Linked pathways: (2E,6E)-farnesyl diphosphate -> trans, trans-farnesyl diphosphate biosynthesis; campesterol -> brassinosteroid biosynthesis II -> brassinosteroid biosynthesis I
Evidence: author statement
References: PMID 12692338, 9927639, 12100483, 10198111

Summary:
Supporting evidence for this pathway in Arabidopsis: This is a superpathway composed of one or more sub-pathways that may have different levels of evidence. All of its sub-pathways have been accepted for this species using SAVI v.1.0

Reactions in order:
[epoxysqualene biosynthesis]
1. 2 (2E,6E)-farnesyl diphosphate + NAD(P)H + H+ => squalene + 2 diphosphate + NAD(P)+ (EC 2.5.1.21; RXN-13162)
   enzyme: squalene synthase, encoded by SQS2 (AT4G34650.1), SQS1 (AT4G34640.1); evidence: computational
2. squalene + oxygen + a reduced [NADPH-hemoprotein reductase] => (3S)-2,3-epoxy-2,3-dihydrosqualene + H2O + an oxidized [NADPH-hemoprotein reductase] (EC 1.14.14.17; SQUALENE-MONOOXYGENASE-RXN)
   enzyme: squalene monooxygenase, encoded by SQE1 (AT1G58440.1); evidence: experimental, PMID 17426032
   enzyme: squalene epoxidase, encoded by SQE1 (AT1G58440.1), SQE2 (AT2G22830.1), SQE3 (AT4G37760.1); evidence: experimental, PMID 17426032
   enzyme: squalene monooxygenase, encoded by AT5G24160.1, AT5G24140.1, AT5G24155.1; evidence: computational
   enzyme: squalene monooxygenase, encoded by AT5G24150.1; evidence: computational, PMID 10350086
3. (3S)-2,3-epoxy-2,3-dihydrosqualene => cycloartenol (EC 5.4.99.8; CYCLOARTENOL-SYNTHASE-RXN)
   enzyme: cycloartenol synthase, encoded by LUP1 (AT1G78970.2); evidence: computational
   enzyme: cycloartenol synthase, encoded by CAS1 (AT2G07050.1); evidence: experimental, PMID 7505443. Note: NIL  CAS1 was expressed in the Δerg7 yeast strain lacking lanosterol synthase (which comigrates with cycloartenol on TLC). Homogenates of the transformed yeast were able to cyclize epoxysqualene to cycloartenol. To date no structural information has been made available concerning this enzyme.
4. cycloartenol + NADH + oxygen + H+ => 4α-hydroxymethyl,4β,14α-dimethyl-9β,19-cyclo-5α-cholest-24-en-3β-ol + NAD+ + H2O (EC 1.14.13; RXN-11946)
   enzyme: cycloartenol 4α-methyl oxidase, encoded by AT4G12110.1; evidence: author statement, PMID 14653780
5. 4α-hydroxymethyl,4β,14α-dimethyl-9β,19-cyclo-5α-cholest-24-en-3β-ol + NADH + oxygen + H+ => 4α-formyl,4β,14α-dimethyl-9β,19-cyclo-5α-cholest-24-en-3β-ol + NAD+ + 2 H2O (EC 1.14.13; RXN-11947)
   enzyme: 4α-hydroxymethyl,4β,14α-dimethyl-9β,19-cyclo-5α-cholest-24-en-3β-ol-4α-methyl oxidase, encoded by AT4G12110.1; evidence: author statement, PMID 14653780
6. 4α-formyl,4β,14α-dimethyl-9β,19-cyclo-5α-cholest-24-en-3β-ol + NADH + oxygen => 4α-carboxy,4β,14α-dimethyl-9β,19-cyclo-5α-cholest-24-en-3β-ol + NAD+ + H2O (EC 1.14.13; RXN-11948)
   enzyme: 4α-formyl,4β,14α-dimethyl-9β,19-cyclo-5α-cholest-24-en-3β-ol-4α-methyl oxidase, encoded by AT4G12110.1; evidence: author statement, PMID 14653780
7. 4α-carboxy,4β,14α-dimethyl-9β,19-cyclo-5α-cholest-24-en-3β-ol + NAD+ => 4α,14α-dimethyl-9β,19-cyclo-5α-cholest-24-en-3-one + NADH + CO2 (EC 1.1.1; RXN-11949)
   enzyme: 4α-carboxy,4β,14α-dimethyl-9β,19-cyclo-5α-cholest-24-en-3β-ol dehydrogenase/C4-decarboxylase, encoded by AT3BETAHSD/D1 (AT1G47290.2), AT3BETAHSD/D2 (AT2G26260.1); evidence: author statement, PMID 16835224
8. 4α,14α-dimethyl-9β,19-cyclo-5α-cholest-24-en-3-one + NADPH + H+ => 4α,14α-dimethyl-9β,19-cyclo-5α-cholest-24-en-3β-ol + NADP+ (EC 1.1.1; RXN-11950)
   no enzyme is linked to this step in the database
9. 4α,14α-dimethyl-9β,19-cyclo-5α-cholest-24-en-3β-ol => 4α,14α-dimethyl-5α-cholesta-8,24-dien-3β-ol (EC 5.5.1; RXN-11876)
   no enzyme is linked to this step in the database
10. 3 NADPH + 3 oxygen + 4α,14α-dimethyl-5α-cholesta-8,24-dien-3β-ol + 2 H+ => 4 H2O + 3 NADP+ + formate + 4α-methyl-5α-cholesta-8,14,24-trien-3β-ol (EC 1.14.13.70; RXN-11881)
   no enzyme is linked to this step in the database
11. 4α-methyl-5α-cholesta-8,14,24-trien-3β-ol + NADPH + H+ => 4α-methyl-zymosterol + NADP+ (EC 1.3.1; RXN-11878)
   no enzyme is linked to this step in the database
12. 4α-methyl-zymosterol => 4α-methyl-5α-cholesta-7,24-dien-3β-ol (EC 5.3.3.5; RXN-11884)
   no enzyme is linked to this step in the database
13. 4α-methyl-5α-cholesta-7,24-dien-3β-ol + oxygen + NADH + H+ => 4α-hydroxymethyl-5α-cholesta-7,24-dien-3β-ol + NAD+ + H2O (EC 1.14.13; RXN-11956)
   enzyme: 4α-methyl-5α-cholesta-7,24-dien-3β-ol-4α-methyl oxidase, encoded by AT1G07420.1; evidence: author statement, PMID 14653780
14. 4α-hydroxymethyl-5α-cholesta-7,24-dien-3β-ol + oxygen + NADH + H+ => 4α-formyl-5α-cholesta-7,24-dien-3β-ol + NAD+ + 2 H2O (EC 1.14.13; RXN-11957)
   enzyme: 4α-hydroxymethyl-5α-cholesta-7,24-dien-3β-ol-4α-methyl oxidase, encoded by AT1G07420.1; evidence: author statement, PMID 14653780
15. 4α-formyl-5α-cholesta-7,24-dien-3β-ol + oxygen + NADH => 4α-carboxy-5α-cholesta-7,24-dien-3β-ol + NAD+ + H2O (EC 1.14.13; RXN-11958)
   enzyme: 4α-formyl-5α-cholesta-7,24-dien-3β-ol-4α-methyl oxidase, encoded by AT1G07420.1; evidence: author statement, PMID 14653780
16. 4α-carboxy-5α-cholesta-7,24-dien-3β-ol + NAD+ => 5α-cholesta-7,24-dien-3-one + NADH + CO2 (EC 1.1.1; RXN-11959)
   enzyme: 4α-carboxy-5α-cholesta-7,24-dien-3β-ol dehydrogenase/C4-decarboxylase, encoded by AT3BETAHSD/D1 (AT1G47290.2), AT3BETAHSD/D2 (AT2G26260.1); evidence: author statement, PMID 16835224
17. 5α-cholesta-7,24-dien-3-one + NADPH + H+ => 5α-cholesta-7,24-dien-3β-ol + NADP+ (EC 1.1.1; RXN-11961)
   no enzyme is linked to this step in the database
18. 5α-cholesta-7,24-dien-3β-ol + 2 ferrocytochrome b5 + oxygen + 2 H+ => 7-dehydrodesmosterol + 2 ferricytochrome b5 + 2 H2O (EC 1.14.19.20; RXN-11887)
   no enzyme is linked to this step in the database
19. 7-dehydrodesmosterol + NADPH + H+ => desmosterol + NADP+ (EC 1.3.1.21; RXN66-27)
   no enzyme is linked to this step in the database
20. H+ + desmosterol + NADPH => cholesterol + NADP+ (EC 1.3.1.72; RXN66-28)
   no enzyme is linked to this step in the database

Genes (16): SQS2, SQS1, XF1, SQE2, SQE6, SQP1, SQP2, SQE3, AT5G24155, LUP1, CAS1, SMO1-1, 3BETAHSD/D1, 3BETAHSD/D2, SMO2-1, CYP51G1
